Signed pathway graph from Reactome. Organism: Homo sapiens.

PHAX is released or formed from m7G capped snRNA:CBC:PHAX complex
Cap Binding Complex (CBC) is a complex of m7G capped snRNA:CBC:PHAX complex
m7G capped Spliceosomal snRNA is a complex of Nuclear Pore Complex (NPC), m7G capped snRNA:CBC:PHAX complex
UniProt:Q96RS0 TGS1 activates or gives rise to (+) Spliceosomal m3G capped snRNAs with SMN:SM protein complex bound
SMN complex is a complex of Spliceosomal m3G capped snRNA:SMN:SM:Snurportin complex
SMN:SM protein complex is a complex of Methylosome, SNRPD1, SMN complex, SNRPB, SNRPD3, SNRPF, SNRPD2, SNRPE, Acylcarnitine, SNRPG
Spliceosomal m7G capped snRNAs with SMN:SM protein complex bound is a complex of m7G capped Spliceosomal snRNA, SMN:SM protein complex
Spliceosomal m7G capped snRNAs with SMN:SM protein complex bound activates or gives rise to (+) Spliceosomal m3G capped snRNAs with SMN:SM protein complex bound
Spliceosomal m3G capped snRNA:SMN:SM:Snurportin complex is a complex of SNUPN, Spliceosomal m3G capped snRNAs with SMN:SM protein complex bound
Spliceosomal m3G capped snRNA loaded with the SM complex is a complex of Nuclear Pore Complex (NPC), Spliceosomal m3G capped snRNA:SMN:SM:Snurportin complex
SNUPN is released or formed from Spliceosomal m3G capped snRNA:SMN:SM:Snurportin complex

Genes (10): PHAX, SNRPB, SNRPD1, SNRPD2, SNRPD3, SNRPE, SNRPF, SNRPG, SNUPN, TGS1

Pathway: snRNP Assembly